KLRC1
Type: protein
Organism: Homo sapiens
Identifier: P26715
Protein name: NKG2-A/NKG2-B type II integral membrane protein

Curated causal relations that act on it:
1. HLA-G (HLA class I histocompatibility antigen, alpha chain G) up-regulates KLRC1 by binding.
  Evidence (PMID 9560253; Homo sapiens): Current models of nk cell function have supposed that the cd94/nkg2a heterodimer is interacting with an epitope common to classical hla class i